pertussis toxin subunit 1
KEGG ortholog K11023
Symbol: ptxA, artA, pltA
EC: 2.4.2.-

[Pathways]
* Salmonella infection (map05132)
* Pertussis (map05133)

[Modules]
* Pertussis pathogenicity signature, pertussis toxin (M00574)
* Salmonella enterica pathogenicity signature, typhoid toxin (M00856)

[Functional classification]
* KEGG Orthology (KO) > Brite Hierarchies > Protein families: signaling and cellular processes > Transporters
* KEGG Orthology (KO) > Brite Hierarchies > Protein families: signaling and cellular processes > Bacterial toxins
* Transporters > Other transporters > Pores ion channels
* Bacterial toxins > Type III toxins: Intracellular toxins > ADP-ribosyltransferase > Pertussis toxin (PT)
* Bacterial toxins > Type III toxins: Intracellular toxins > ADP-ribosyltransferase > ADP-ribosyltransferase toxin ArtA/B
* Bacterial toxins > Type III toxins: Intracellular toxins > Others > Typhoid toxin

[Cross-references]
* TC: 1.C.72.1 1.C.72.2

[References]
* Shrivastava R and Miller JF. Virulence factor secretion and translocation by Bordetella species. Curr Opin Microbiol 12:88-93 (2009) doi:10.1016/j.mib.2009.01.001
* de Gouw D et al. Differentially expressed genes in Bordetella pertussis strains belonging to a lineage which recently spread globally. PLoS One 9:e84523 (2014) doi:10.1371/journal.pone.0084523
